Pathway figure: Excessive glucocorticoid-induced muscle MuRF1 overexpression is independent of Akt/FoXO1 pathway
Paper: Excessive glucocorticoid-induced muscle MuRF1 overexpression is independent of Akt/FoXO1 pathway. Xiao Juan Wang, et al. Biosci Rep. 2017 Dec 22;37(6):BSR20171056. PMC5691142, Figure 7

Caption: (↑ increase; ↓ decrease; gray blocks represent unaffected proteins; solid arrows represent findings in this study and dashed arrows represent findings reported previously [–,,]). Excessive GCs stimulated protein degradation through MuRF1, but not atrogin-1. Other pathway that is independent of Akt/FoXO1 pathway may account for the excessive GC-induced MuRF1 activation. There is a cross-talk between anabolic regulator mTOR and catabolic regulator FoXO1-MuRF1.
